SMIM30-SRC complex
Homo sapiens, CORUM

The peptide SMIM30 is encoded by LINC00998-lncRNA. SMIM30 binds the non-receptor tyrosine kinases SRC or YES1, to drive their membrane anchoring and phosphorylation, activating the downstream MAPK signaling pathway (PMID: 32461121).

Functions: membrane; regulation of cell migration; regulation of cell population proliferation; regulation of MAPK cascade
Disease: SMIM30 is a functional small peptide encoded by LINC00998-lncRNA that is highly expressed in primary hepatocellular carcinoma (HCC) tissues compared to the corresponding non-tumor tissues. SMIM30 functions as tumor enhancer and is positively associated with more advanced clinical stages of HCC and poorer prognoses (PMID: 32461121).
Drugs: The clinically approved drugs both, dasatinib and bosutinib, are Src/Abl kinase inhibitor drugs and induce anti-inflammatory macrophages by inhibiting the salt-inducible kinases (PMID: 24692691; 25351958). Dasatinib potently inhibits the proliferation of many Triple-negative breast cancer (TNBC) cell lines. Bosutinib reduced the efficacy of Dasatinib in triple-negative breast cancer cell lines (PMID: 24692691).
Cell line: Huh7 cells
Purification: anti tag coimmunoprecipitation
Reference: PMID 32461121

Subunits (2):
- SMIM30 (small integral membrane protein 30): Small integral membrane protein 30
- SRC (SRC proto-oncogene, non-receptor tyrosine kinase): Proto-oncogene tyrosine-protein kinase Src
